Park7 (MGI:MGI:2135637)
Organism: Mus musculus
Type: Gene Ontology causal activity model

Annotated activities:
- Park7 has RNA binding [author statement supported by traceable reference: PMID 11223268]
- Park7 acts causally upstream of or within membrane hyperpolarization [mutant phenotype: PMID 16624565]
- Park7 acts causally upstream of or within positive regulation of reactive oxygen species biosynthetic process [direct assay: PMID 22555455]
- Park7 acts causally upstream of or within hydrogen peroxide metabolic process [mutant phenotype: PMID 17766438]
- Park7 acts causally upstream of or within synaptic transmission, dopaminergic [mutant phenotype: PMID 15799973]
- Park7 acts causally upstream of or within dopamine uptake involved in synaptic transmission (occurs in corpus striatum) [mutant phenotype: PMID 15721235]
- Park7 acts causally upstream of or within positive regulation of oxidative stress-induced intrinsic apoptotic signaling pathway [mutant phenotype: PMID 22555455]
- Park7 acts causally upstream of or within adult locomotory behavior [mutant phenotype: PMID 15721235]
- Park7 acts causally upstream of or within cellular response to reactive oxygen species [mutant phenotype: PMID 16624565]
- Park7 acts causally upstream of or within membrane depolarization [mutant phenotype: PMID 16624565]
- Park7 acts causally upstream of or within response to hydrogen peroxide [direct assay: PMID 15784737]
- Park7 has peroxiredoxin activity [mutant phenotype: PMID 17766438]
Other statements:
- Park7 (located in cytoplasm) [sequence orthology: GO_REF:0000008]
- Park7 (located in cytosol) [direct assay: PMID 22555455]
- Park7 (located in endoplasmic reticulum) [direct assay: PMID 22555455]
- Park7 (located in mitochondrion) [high throughput direct assay: PMID 18614015]
- Park7 (located in nucleus) [direct assay: PMID 22555455]